MNXR118975: reaction in the MetaNetX namespace

Reaction: 5-(hydroxymethyl)-2-methyl-4(1H)-pyrimidinone + H(+) + 5-(2-hydroxyethyl)-4-methylthiazole = oxythiamine(1+) + H2O
Mass and charge balanced.
EC numbers: 3.5.99

The same reaction in each source database:
- MetaCyc RXN-14858: oxythiamine + H2O => 5-(2-hydroxyethyl)-4-methylthiazole + 5-(hydroxymethyl)-2-methyl-4(1H)-pyrimidinone + H+
- ModelSEED rxn46307: H2O + 5-(2-Hydroxyethyl)-3-(4-hydroxy-2-methylpyrimidin-5-ylmethyl)-4-methylthiazolium chloride = H+ + 4-Methyl-5--2-hydroxyethyl-thiazole + 5-(hydroxymethyl)-2-methyl-4(1H)-pyrimidinone
